Causal activity model. Organism: Homo sapiens.

1. enzyme-substrate adaptor activity, enabled by WDR6 [direct assay: PMID 32558197]

Gene products: WDR6

Model: PMID:32558197 WDR6 Hsap